Curated chemical-gene interactions, Comparative Toxicogenomics Database
Organism: Homo sapiens

The compound binds to protein:
- VDR (PMID 26038696)

The compound binds to protein modified form:
- VDR (PMID 20947021)

The compound metabolite binds to protein:
- VDR (PMID 26038696)

Interactions in context:
- CYP24A1 protein results in increased metabolism of the compound metabolite (PMID 26038696)
- CYP3A4 protein results in increased metabolism of the compound (PMID 26038696)
- Ketoconazole inhibits the reaction [CYP3A4 protein results in increased metabolism of the compound] (PMID 26038696)
- the compound promotes the reaction [[VDR protein binds to RXRA protein] which binds to MED1 protein modified form] (PMID 20947021)
- MSMO1 protein results in increased metabolism of the compound (PMID 26038696)
- the compound promotes the reaction [[VDR protein binds to RXRA protein] which binds to NCOA1 protein modified form] (PMID 20947021)
- the compound promotes the reaction [[VDR protein binds to RXRA protein] which binds to NCOA2 protein modified form] (PMID 20947021)
- the compound promotes the reaction [[VDR protein binds to RXRA protein] which binds to NCOA3 protein modified form] (PMID 20947021)
- the compound promotes the reaction [[VDR protein binds to RXRA protein] which binds to NR0B1 protein modified form] (PMID 20947021)
- the compound promotes the reaction [[VDR protein binds to RXRA protein] which binds to NR0B2 protein modified form] (PMID 20947021)
- the compound promotes the reaction [[VDR protein binds to RXRA protein] which binds to NRIP1 protein modified form] (PMID 20947021)
- the compound promotes the reaction [[VDR protein binds to RXRA protein] which binds to PPARGC1A protein modified form] (PMID 20947021)
- the compound promotes the reaction [[VDR protein binds to RXRA protein] which binds to PPARGC1B protein modified form] (PMID 20947021)
- the compound binds to [VDR protein binds to RXRA protein] (PMID 20947021)

Compound: eldecalcitol (MeSH C547512)
